Organism: Saccharopolyspora erythraea (strain ATCC 11635 / DSM 40517 / JCM 4748 / NBRC 13426 / NCIMB 8594 / NRRL 2338)

Member: Proteasome-associated ATPase, gene arc (SACE_2246), UniProt A4FBX6
  Function: ATPase which is responsible for recognizing, binding, unfolding and translocation of pupylated proteins into the bacterial 20S proteasome core particle. May be essential for opening the gate of the 20S proteasome via an interaction with its C-terminus, thereby allowing substrate entry and access to the site of proteolysis. Thus, the C-termini of the proteasomal ATPase may function like a 'key in a lock' to induce gate opening and therefore regulate proteolysis.
  Evidence for the pathway: by sequence model
Member: Pup--protein ligase, gene pafA (SACE_2254), UniProt A4FBY4, EC 6.3.1.19
  ATP + [prokaryotic ubiquitin-like protein]-L-glutamate + [protein]-L-lysine = ADP + phosphate + N(6)-([prokaryotic ubiquitin-like protein]-gamma-L-glutamyl)-[protein]-L-lysine.
  Evidence for the pathway: by sequence model
Member: Proteasome subunit alpha, gene prcA (SACE_2252), UniProt A4FBY2
  Regulation: The formation of the proteasomal ATPase ARC-20S proteasome complex, likely via the docking of the C-termini of ARC into the intersubunit pockets in the alpha-rings, may trigger opening of the gate for substrate entry. Interconversion between the open-gate and close-gate conformations leads to a dynamic regulation of the 20S proteasome proteolysis activity.
  Location: Cytoplasm
  Function: Component of the proteasome core, a large protease complex with broad specificity involved in protein degradation.
  Evidence for the pathway: by sequence model
Member: Proteasome subunit beta, gene prcB (SACE_2251), UniProt A4FBY1, EC 3.4.25.1
  Cleavage of peptide bonds with very broad specificity.
  Regulation: The formation of the proteasomal ATPase ARC-20S proteasome complex, likely via the docking of the C-termini of ARC into the intersubunit pockets in the alpha-rings, may trigger opening of the gate for substrate entry. Interconversion between the open-gate and close-gate conformations leads to a dynamic regulation of the 20S proteasome proteolysis activity.
  Location: Cytoplasm
  Function: Component of the proteasome core, a large protease complex with broad specificity involved in protein degradation.
  Evidence for the pathway: by sequence model
Member: Prokaryotic ubiquitin-like protein Pup 1, gene pup1 (SACE_2250), UniProt A4FBY0
  Function: Protein modifier that is covalently attached to lysine residues of substrate proteins, thereby targeting them for proteasomal degradation. The tagging system is termed pupylation.
  Evidence for the pathway: by sequence model
Member: Prokaryotic ubiquitin-like protein Pup 2, gene pup2 (SACE_2462), UniProt A4FCI5
  Function: Protein modifier that is covalently attached to lysine residues of substrate proteins, thereby targeting them for proteasomal degradation. The tagging system is termed pupylation.
  Evidence for the pathway: by sequence model

Pathway: proteasomal Pup-dependent pathway (protein degradation) in Saccharopolyspora erythraea (strain ATCC 11635 / DSM 40517 / JCM 4748 / NBRC 13426 / NCIMB 8594 / NRRL 2338).
